Phosphorylation of UHRF1 by PKA decreased UHRF1 binding to H3K9me3 (Human).
Organism: Homo sapiens
Type: Gene Ontology causal activity model
Gene products: DNMT1, PRKACA, SUV39H1, UHRF1

Steps, upstream to downstream:
1. protein serine/threonine kinase activity, enabled by PRKACA [PMID 15178447, PMID 22837395]
   input: UHRF1 [PMID 15178447, PMID 22837395]
   part of: negative regulation of protein localization to chromatin [PMID 22837395]
   removes input for (-) step 2 (UHRF1 histone H3K9me2/3 reader activity) [PMID 22837395]

2. histone H3K9me2/3 reader activity, enabled by UHRF1 [PMID 21489993]
   occurs in: replication fork [PMID 17673620]
   part of: chromosomal DNA methylation maintenance following DNA replication [PMID 21489993]
   directly positively regulates (+) step 3 (UHRF1 histone H3K18 ubiquitin ligase activity) [PMID 21489993]

3. histone H3K18 ubiquitin ligase activity, enabled by UHRF1 [PMID 27595565]
   occurs in: replication fork [PMID 17673620]
   part of: protein localization to chromatin (part of chromosomal DNA methylation maintenance following DNA replication) [PMID 27595565]
   indirectly positively regulates (+) step 4 (SUV39H1 histone H3K9 trimethyltransferase activity) [PMID 39631394]
   provides input for step 5 (DNMT1 histone H3K18ub reader activity) [PMID 27595565]

4. histone H3K9 trimethyltransferase activity, enabled by SUV39H1 [PMID 10949293]
   occurs in: heterochromatin [PMID 10949293]
   part of: heterochromatin formation [PMID 10949293]

5. histone H3K18ub reader activity, enabled by DNMT1 [PMID 29053958]
   occurs in: heterochromatin [PMID 29053958]
   part of: chromosomal DNA methylation maintenance following DNA replication [PMID 26070743]
   directly positively regulates (+) step 6 (DNMT1 DNA (cytosine-5-)-methyltransferase activity) [PMID 29053958]

6. DNA (cytosine-5-)-methyltransferase activity, enabled by DNMT1 [PMID 21745816]
   occurs in: heterochromatin [PMID 29053958]
   part of: chromosomal DNA methylation maintenance following DNA replication [PMID 26070743]